One subsystem of OptFlux repository model iMF721, a genome-scale metabolic model of an organism that the file does not name: 28 reactions and 32 genes.
The model file names no subsystems; reactions are grouped by the subsystem or pathway that their identifiers have in BiGG, VMH, KEGG or MetaCyc, so a group may be only a fragment of its pathway.

1. L-Homoserine:NADP+ oxidoreductase, EC 1.1.1.3
   NADP + L-Homoserine <=> NADPH + H+ + L-Aspartate4-semialdehyde  (cytosol)
   Genes: (PSHAa2722) or (PSHAa2379)

2. L-Homoserine:NAD+ oxidoreductase, EC 1.1.1.3
   NAD + L-Homoserine <=> NADH + H+ + L-Aspartate4-semialdehyde  (cytosol)
   Genes: (PSHAa2722) or (PSHAa2379)

3. L-Aspartate-4-semialdehyde:NADP+ oxidoreductase (phosphorylating), EC 1.2.1.11
   NADP + Phosphate + L-Aspartate4-semialdehyde <=> NADPH + 4-Phospho-L-aspartate  (cytosol)
   Genes: (PSHAa2078) or (PSHAb0528)

4. D-Glycerate:NADP+ 2-oxidoreductase, EC 1.1.1.26
   NAD + Glycerate <=> NADH + H+ + Hydroxypyruvate  (cytosol)
   Genes: PSHAa2619

5. D-Glycerate:NADP+ 2-oxidoreductase, EC 1.1.1.79
   NADP + Glycerate <=> NADPH + H+ + Hydroxypyruvate  (cytosol)
   Genes: PSHAa2619

6. 3-Phosphoserine:2-oxoglutarate aminotransferase, EC 2.6.1.52
   2-Oxoglutarate + phosphoserine <=> L-Glutamate + 3-Phosphonooxypyruvate  (cytosol)
   Genes: PSHAa1422

7. 3-Phospho-D-glycerate:NAD+ 2-oxidoreductase, EC 1.1.1.95
   NAD + 3-Phosphoglycerate <=> NADH + H+ + 3-Phosphonooxypyruvate  (cytosol)
   Genes: (PSHAa0666) or (PSHAa2153)

8. ATP:L-homoserine O-phosphotransferase, EC 2.7.1.39
   ATP + L-Homoserine => ADP + O-Phospho-L-homoserine  (cytosol)
   Genes: PSHAa2378

9. O-Phospho-L-homoserine phospho-lyase (adding water), EC 4.2.99.2
   H2O + O-Phospho-L-homoserine => Phosphate + H+ + L-Threonine  (cytosol)
   Genes: PSHAa2377

10. L-Threonine acetaldehyde-lyase, EC 4.1.2.5
   L-Threonine <=> Glycine + Acetaldehyde  (cytosol)
   Genes: PSHAb0295

11. 5,10-Methylenetetrahydrofolate:glycine hydroxymethyltransferase, EC 2.1.2.1
   H2O + Glycine + 5-10-Methylenetetrahydrofolate <=> L-Serine + Tetrahydrofolate  (cytosol)
   Genes: PSHAa2376

12. L-serine ammonia-lyase, EC 4.3.1.15
   L-Serine <=> NH3 + Pyruvate  (cytosol)
   Genes: PSHAa1163

13. L-Serine hydro-lyase (adding indoleglycerol-phosphate), EC 4.2.1.20
   L-Serine + Indoleglycerol phosphate <=> H2O + L-Tryptophan + Glyceraldehyde3-phosphate  (cytosol)
   Genes: PSHAa1289 and PSHAa1288

14. CDPdiacylglycerol:L-serine 3-O-phosphatidyltransferase, EC 2.7.8.8
   CDP-diacylglycerol + L-Serine <=> CMP + ps_BS + H+  (cytosol)
   Genes: PSHAa1719

15. S-aminomethyldihydrolipoylprotein:(6S)-tetrahydrofolate, EC 2.1.2.10
   Tetrahydrofolate + S-Aminomethyldihydrolipoylprotein <=> NH3 + 5-10-Methylenetetrahydrofolate + Dihydrolipolprotein  (cytosol)
   Genes: PSHAa2474 and PSHAa2475

16. dihydrolipoylprotein:NAD+ oxidoreductase, EC 1.8.1.4
   NAD + Dihydrolipolprotein <=> NADH + H+ + Lipoylprotein  (cytosol)
   Genes: (PSHAa0758) or (PSHAa2473 and PSHAa2474)

17. glycine:lipoylprotein oxidoreductase (decarboxylating and, EC 1.4.4.2
   Glycine + H+ + Lipoylprotein => CO2 + S-Aminomethyldihydrolipoylprotein  (cytosol)
   Genes: PSHAa2473

18. Succinyl-CoA:glycine C-succinyl-transferase(decarboxylating), EC 2.3.1.37
   Acetyl-CoA + Glycine <=> CoA + L-2-Amino-acetoacetate  (cytosol)
   Genes: PSHAa2316

19. L-Threonine:NAD+ oxidoreductase, EC 1.1.1.103
   NAD + L-Threonine <=> NADH + H+ + L-2-Amino-acetoacetate  (cytosol)
   Genes: PSHAa2315

20. Aminoacetic acid:oxygen oxidoreductase (deaminating), EC 1.4.3.3
   H2O + O2 + Glycine => NH3 + H2O2 + Glyoxalate  (cytosol)
   Genes: PSHAa0481

21. L-threonine ammonia-lyase, EC 4.3.1.19
   L-Threonine => NH3 + 2-Oxobutyrate  (cytosol)
   Genes: PSHAa2768

22. ATP:L-aspartate 4-phosphotransferase, EC 2.7.2.4
   ATP + L-Aspartate + H+ => ADP + 4-Phospho-L-aspartate  (cytosol)
   Genes: (PSHAa2722) or (PSHAa1250) or (PSHAa0533) or (PSHAa2379)

23. L-O-Phosphoserine phosphohydrolase, EC 3.1.3.3
   H2O + phosphoserine => Phosphate + L-Serine + H+  (cytosol)
   Genes: PSHAa0661

24. choline dehydrogenase, EC 1.1.1.1
   NAD + Choline <=> NADH + H+ + Betaine aldehyde  (cytosol)
   Genes: (PSHAb0261) or (PSHAb0418)

25. p-Cumic alcohol:NADP+ oxidoreductase, EC 1.2.1.8
   H2O + NADP + Betaine aldehyde <=> NADPH + 2 H+ + BET  (cytosol)
   Genes: PSHAb0419

26. p-cumic alcohol:NAD+ oxidoreductase, EC 1.2.1.8
   H2O + NAD + Betaine aldehyde <=> NADH + 2 H+ + BET  (cytosol)
   Genes: PSHAb0419

27. ATP:(R)-glycerate 3-phosphotransferase, EC 2.7.1.31
   ATP + Glycerate <=> ADP + 3-Phosphoglycerate  (cytosol)
   Genes: GapFill

28. Aminoacetone:oxygen oxidoreductase(deaminating)(flavin-containing), EC 1.4.3.21, 1.4.3.4
   H2O + O2 + Aminoacetone => NH3 + H2O2 + 2-Oxopropanal  (cytosol)
   Genes: PSHAb0174

Subsystem: Glycine, serine and threonine metabolism